Type: synthetic organic

Targets:
1. AQP1 [AQP1] (inhibitor; human)
2. P2Y12 receptor [P2RY12] (antagonist; pKi 5.9; human; PMID 15199474)

Ligand: pCMBS